Organism: Homo sapiens (part 1 of 2)

Steps, following the curated links (steps without a link are placed after those that make their inputs), 22 in all:

(1) HSP70 binds to HSP40:nascent protein
Equation: HSP40:nascent protein + HSP70:ATP → HSP40:HSP70:ATP:nascent protein
Takes place in: cytosol
The human HSP70 family comprises at least eight unique gene products that differ from each other by amino acid sequence, expression level and sub-cellular localization (Daugaard M et al. 2007). HSP70 family members display highly conserved amino acid sequences and domain structures consisting of: the ATPase N-terminal domain that binds and hydrolyzes ATP (NBD), the substrate domain (SBD) that binds to exposed hydrophobic segments of client polypeptides and promote their solubility and/or folding in a dynamic ATP-dependent manner, and the C-domain that provides a “lid” for the substrate domain (Zhang P et al. 2014; Brocchieri L et al. 2008; Wisniewska M et al. 2010). The conserved domain structure consolidates the chaperone function of the Hsp70 proteins and enables them to bind and release extended stretches of hydrophobic amino acids, exposed by incorrectly folded globular proteins in an ATP-dependent manner (Takayama S et al. 1999; Mayer MP 2013; Daugaard M et al. 2007). The initial binding of an unfolded client protein by a heat shock protein 40 (HSP40) prevents its aggregation and 'delivers' it to HSP70. The substrate binding ability of HSP70 is dependent on its bound state to either ATP or ADP (Kityk R et al. 2012; Qi R et al. 2013). Client substrates enter the HSP70 functional cycle by binding the ATP form of the chaperone, which has lower substrate affinity but faster binding and release rates compared with the ADP state. Interaction of the client in the cleft results in conformational changes in NBD that modestly increase ATP hydrolysis. Second, a transient interaction of HSP70 with J-protein co-chaperone HSP40, which has a higher affinity to ATP-bound HSP70 than ADP-bound HSP70, also stimulates the ATPase activity of HSP70 (Wittung-Stafshede P et al. 2003).
Where:
  HSP40:nascent protein = complex of HSP40s, nascent polypeptide with signal sequence
  HSP40s = any of DNAJA4 dimer, DNAJA1 dimer, DNAJA2 dimer, DnaJ homolog subfamily B member 1 dimer
  DNAJA4 dimer = complex of 2 DNAJA4
  DNAJA1 dimer = complex of 2 DNAJA1
  DNAJA2 dimer = complex of 2 DNAJA2
  DnaJ homolog subfamily B member 1 dimer = complex of 2 DNAJB1
  HSP70:ATP = complex of HSP70 proteins, ATP
  HSP70 proteins = any of HSPA8(2-646), HSPA1A, HSPA1B, HSPA1L, HSPA2
  HSP40:HSP70:ATP:nascent protein = complex of HSP40s, HSP70 proteins, ATP, nascent polypeptide with signal sequence
PMID: 23123194, 17544402, 9873016, 24012426, 23708608, 20072699, 12718535, 18215318, 25058147
Followed by: step 2

(2) ATP hydrolysis by HSP70
Equation: HSP40:HSP70:ATP:nascent protein → HSP40:HSP70:ADP:nascent protein + Pi
Takes place in: cytosol
Catalysed by: HSP40:HSP70:ATP:nascent protein, ATP hydrolysis activity (active unit: HSP70 proteins) (EC 3.6.1.3)
Activated by: HSP40s
Heat shock protein 70 (HSP70) proteins bind and release client polypeptides in a cycle of cochaperone-mediated conformational changes that is coupled to ATP binding and hydrolysis (Mayer MP 2013). The overall domain structure of all HSP70 chaperone proteins is evolutionary conserved: the N-terminal nucleotide-binding domain (NBD) with ATPase activity is joined by a flexible linker to the C-terminal polypeptide substrate-binding domain (SBD). Most of our mechanistic understanding of HSP70 structure and function has come from analyses of Escherichia coli HSP70 family member, DnaK (Pellecchia M et al. 2000; Schuermann, JP et al. 2008; Bertelsen EB et al. 2009; Kityk R et al. 2012; Qi R et al. 2013). Chaperone function of bacterial DnaK involves an allosteric control mechanism between its two functional domains NBD and SBD. ATP binding and hydrolysis modulates the affinity of bacterial HSP70 protein for polypeptides, and polypeptide binding stimulates ATP hydrolysis (Mayer MP et al. 2000; Kityk R et al. 2012; Qi R et al. 2013). Also in the ATP-bound form, the lid domain remains open, which facilitates transient interactions with substrates. Following ATP hydrolysis, a conformational change releases the SBD, resulting in closure of the lid and a ~10-fold increase in the affinity for substrate (Wittung-Stafshede P et al. 2003; Slepenkov SV & Witt SN 2002). The conformation change associated with ATP hydrolysis is communicated through a key proline switch and involves the conserved, hydrophobic linker that connects the NBD to the SBD (Vogel M et al. 2006; Swain JF et al. 2007). ATP hydrolysis is essential for HSP70 chaperones, but the intrinsic ATPase rate is very low (Chang L et al. 2008). This ATPase activity of HSP70 is stimulated by protein substrates in synergism with J domain cochaperones (HSP40s) (Karzai AW & McMacken R 1996; Russell R et al. 1999; Laufen T et al. 1999; Landry SJ 2003; Wittung-Stafshede P et al. 2003).
The HSP70 family of chaperone proteins is one of the most conserved protein families in evolution (Takayama S et al. 1999; Boorstein WR et al. 1994; Brocchieri L et al. 2008). The sequence alignment of eukaryotic and bacterial HSP70 proteins revealed that the human HSP70 SBD is highly homologous to the DnaK SBD (51% sequence identity in the full-length protein and 47% identity in the SBD) (Zhang P et al. 2014). Moreover, the crystal structure of the substrate-bound human HSP70-SBD resembled the overall fold of the corresponding domain in the substrate-bound DnaK structures, confirming a similar overall architecture of the orthologous bacterial and human HSP70 proteins (Zhang P et al. 2014). Structures of nucleotide-binding domains of four human HSP70 isoforms: HSPA1L, HSPA2, HSPA6 and HSPA5 also support the view that the NBDs of human HSP70 function by conserved mechanisms (Wisniewska M et al. 2014). Structural analysis of a functionally intact bovine Hsp70 family member Hsc70 together with analysis of mutants in the interdomain linker and interface support the allosteric mechanism of the mammalian HSP70 chaperones (Wilbanks SM & McKay DB 1998; Jiang J et al. 2005).
Where:
  HSP40:HSP70:ADP:nascent protein = complex of HSP40s, ADP, HSP70 proteins, nascent polypeptide with signal sequence
PMID: 23123194, 12356325, 10742174, 10876246, 10318904, 24012426, 20072699, 17434124, 8626673, 10194333, 16455491, 8151709, 16307916, 9873016, 18550409, 12718534, 23708608, 12718535, 17904512, 9585559, 18215318, 25058147, 19439666
Followed by: step 3

(3) STIP1(HOP) binds HSP90 and HSP70:HSP40:nascent protein
Equation: HSP40:HSP70:ADP:nascent protein + HSP90 dimer + STIP1 → HSP40s + HSP90:STIP1:HSP70:nascent protein
Takes place in: cytosol
Stress-induced phosphoprotein 1 (STIP1, also known as HSP70-HSP90-organizing protein or HOP) functions as a mediator of interaction between heat shock protein (HSP)70 and HSP90 as part of the cellular assembly machine. It also modulates the ATPase activity of both HSP70 and HSP90, thus facilitating client protein transfer between the two. STIP1 is a monomeric protein composed of three tetratricopeptide repeat domains (TPR1, TPR2A, TPR2B) involved in protein-protein interactions, and two small aspartic acid–proline repeat domains (DP1, DP2) involved in client activation (Scheufler C et al. 2000; Nelson GM et al. 2003; Yi F et al. 2010; Schmid AB et al. 2012). A flexible linker of STIP1 (HOP) connects TPR1-DP1 and TPR2A-TPR2B-DP2 modules arranging it as TPR1-DP1-TPR2A-TPR2B-DP2 (Scheufler C et al. 2000). Biochemical and crystallographic analysis revealed that TPR domains of STIP1 interact specifically with C-terminal MEEVD motifs of HSP70 or HSP90 chaperones; TPR2A binds preferentially to HSP90, whereas TPR1 and TPR2B bind to HSP70 (Scheufler C et al. 2000; Carrigan PE et al. 2006; Schmid AB et al. 2012). Furthermore, cryoelectron microscopy (cryo-EM) reconstruction of the human HSP90:STIP1 complex revealed that STIP1 may also form interactions in several other parts of HSP90, pre-organizing N-terminal domains (NTDs) of HSP90 and thus increasing accessibility of the nucleotide-binding pocket (Southworth DR & Agard DA 2011). STIP1 stabilizes an alternate HSP90 open state where hydrophobic client-binding surfaces of HSP90 monomers have converged remaining accessible for client loading (Southworth DR & Agard DA 2011). STIP1 is positioned with a TPR1 domain extending from the HSP90 dimer cleft remaining available for an interaction with HSP70. In the STIP1-stabilized HSP90 conformation the N-terminal domains have rotated to match the closed ATP conformation. However, the arrangement of the STIP1 domains in the complex seems to prevent the NTDs dimerization of HSP90 monomers and total closure of the HSP90 dimer that is required for an efficient HSP90-mediated ATP hydrolysis (Southworth DR & Agard DA 2011; Alvira S et al. 2014). HSP70, in the ADP state, readily binds HSP90:STIP1, forming a client-loading complex HSP90:STIP1:HSP70:client protein (Hernández MP et al. 2002). Structural studies of GR-LBD (the ligand-binding domain of the glucocorticoid receptor) bound to HSP90:STIP1:HSP70 complex showed that one STIP1 molecule binds to the HSP90 dimer and through domain rearrangement, gives rise to two main conformations, an extended structure that recognizes and interacts with HSP70, and a compact one in which HSP70 is in contact with one HSP90 monomer (Alvira S et al. 2014). Movement between these two modes is thought to deliver the HSP70-bound substrate to the side of the HSP90 dimer opposite the site of STIP1 binding (Alvira S et al. 2014). Following client delivery by HSP70 and STIP1 release, HSP90:ATP converts to the closed ATP hydrolysis-active state to complete the chaperone cycling.
Where:
  HSP90 dimer = any of HSP90, HSP90 homodimer
  HSP90 = complex of 2 HSP90AA1(2-732)
  HSP90 homodimer = complex of 2 HSP90AB1(2-724)
  HSP90:STIP1:HSP70:nascent protein = complex of HSP70:ADP:nascent protein, HSP90 dimer, STIP1
  HSP70:ADP:nascent protein = complex of HSP70:ADP, nascent polypeptide with signal sequence
  HSP70:ADP = complex of ADP, HSP70 proteins
PMID: 16452615, 22227520, 19866486, 14627198, 12161444, 10786835, 22011577, 21700222, 25407331
Followed by: step 4

(4) ATP binding to HSP90 triggers conformation change
Equation: HSP90:STIP1:HSP70:nascent protein + ATP → HSP90:ATP:STIP1:HSP70:nascent protein
Takes place in: cytosol
The molecular chaperone heat-shock protein 90 (HSP90) functions as a homodimer. Each HSP90 protomer contains three flexibly linked regions, the N-terminal ATP-binding domain (NTD), the middle domain, and the C-terminal dimerization domain (Prodromou C et al. 1997; Pearl LH and Prodromou C 2006). HSP90 dimer is rather a dynamic molecule and ATP binding and hydrolysis are associated with conformational changes (Obermann WM et al. 1998; Krukenberg KA et al. 2011; Li J & Buchner J 2013; Prodromou C 2012). The structures of the isolated yeast and human N-terminal domain (NTD) of HSP90 bound to ATP, ADP and adenylylimidodiphosphate (AMP-PNP, a non-hydrolysable analogue of ATP) suggest that nucleotides bind deep in the cleft of NTD in open apo state of HSP90 (Prodromou C et al.1997; Meyer P et al. 2003, 2004; Colombo G et al. 2008; Li J et al. 2012). The structural studies of NTD of human HSP90 with antitumor agent geldanamycin (that acts as an ADP/ATP mimetic) support the polar interactions in the binding pocket described for yeast Hsp90 and ADP or ATP (Stebbins CE et al. 1997; Prodromou C et al.1997; Grenert JP et al. 1997). Once ATP is bound it helps to stabilize the closed ATP lid state, in which the gamma-phosphate of ATP provides a hydrogen bonding that promotes a stable association of the ATP lid with NTD. The association of ATP or AMP-PNP with NTD then stimulates structural changes in NTD. NMR analysis of human full-length HSP90 protein with and without ATP confirmed that ATP binding led to conformational changes in NTD (Karagöz GE et al. 2010). No structural changes were observed in the middle and C-terminal domains (Karagöz GE et al. 2010). However, other studies suggest that ATP-dependent conformational changes occur both in NTD and in the middle domain of HSP90 (Ali MM et al. 2006; Prodromou C et al. 2000; Chadli A et al. 2000; Meyer P et al. 2003). The changes are likely to involve movements of the ATP lid segment within each N-terminal domain that locates over the bound ATP (Ali MM et al. 2006; Prodromou C et al. 2000; Chadli A et al. 2000). The movement of the lids exposes surface residues that are subsequently involved in transient dimerization of the N-terminal domains of HSP90 (Ali MM et al. 2006; Prodromou C et al. 2000; Chadli A et al. 2000). The subsequent conformational changes upon ATP binding are regulated by co-chaperone activities. For example, arrangement of the STIP1 domains in the complex seems to prevent the NTDs dimerization of HSP90 monomers and total closure of the HSP90 dimer that is required for an efficient HSP90-mediated ATP hydrolysis (Southworth DR & Agard DA 2011; Alvira S et al. 2014). Thus, ATP binding coupled to co-chaperone-mediated loading of client protein to HSP90 complex regulates ATPase activity of HSP90.
Where:
  HSP90:ATP:STIP1:HSP70:nascent protein = complex of HSP70:ADP, STIP1, HSP90 dimer:ATP:nascent protein
  HSP90 dimer:ATP:nascent protein = complex of HSP90 dimer, ATP, nascent polypeptide with signal sequence
PMID: 9295332, 16625188, 21840346, 15039704, 21414251, 9817749, 18511558, 25407331, 9108479, 10944121, 9230303, 11050175, 23806880, 16756493, 12667448, 21183720, 21700222, 22318716
Followed by: step 8, step 5

(5) FKBP5 binds HSP90:ATP:STIP1:HSP70:nascent protein
Equation: FKBP5 + HSP90:ATP:STIP1:HSP70:nascent protein → HSP90:ATP:FKBP5:STIP1:HSP70:nascent protein
Takes place in: cytosol
FK506 binding protein 5 (FKBP51, also known as FKBP5) is a member of the immunophilin (IMM) protein family of intracellular proteins. The signature domain of the IMM family is the peptidyl-prolyl-cis/trans-isomerase (PPIase) domain, which is in turn the drug binding domain. IMMs are classified by their ability to bind immunosuppressant drugs – CyPs (cyclophilins) bind cyclosporine A (CsA), and FKBPs (FK506-binding pro-teins) bind FK506 (Pratt and Toft 1997; Kang et al. 2008). In addition to the PPIase domain, there are three additional domains – the nucleotide-binding domain, (also called FKBD2 in FKBP proteins) where ATP binds, the calmodulin-binding domain, a poorly characterized domain able to interact with calmodulin, and tetratricopeptide repeat (TPR) domains, sequences of 34 amino acids repeated in tandem through which FKBPs bind to the HSP90 C-terminal sequence MEEVD (Davies et al. 2005; Wu et al. 2004). Mass spectrometry analysis showed that FKBP51 (FKBP5) and FKBP52 (FKBP4) form analogous complexes with GR:HSP90:STIP1:HSP70:ATP (Ebong IO et al. 2016). Binding of FKBP51 (FKBP5) and other immunophilins may weaken the association of TPR domain containing protein STIP1 with HSP90 complex (Li et al. 2011).
Where:
  HSP90:ATP:FKBP5:STIP1:HSP70:nascent protein = complex of FKBP5, HSP90:ATP:STIP1:HSP70:nascent protein
PMID: 24694367, 21170051, 18635947, 9183567, 15697228, 27462449
Followed by: step 6

(6) p23 (PTGES3) binds HSP90:ATP:FKBP5:nascent protein
Equation: 2 PTGES3 + HSP90:ATP:FKBP5:STIP1:HSP70:nascent protein → HSP70:ATP + HSP90:ATP:FKBP5:PTGES3:nascent protein: + STIP1
Takes place in: cytosol
Immunophilin p23 (also known as PTGES3) binds selectively to the ATP-bound state of HSP90. p23 stabilizes the closed state of HSP90, which weakens the binding of STIP1(HOP) and promotes its exit from the complex (McLaughlin H et al. 2006; Karagöz GE et al. 2011). When FKBP51 (FKBP5) is present, a stable intermediate FKBP51:GR:HSP90:p23 is formed by expulsion of HSP70 and STIP1(HOP) (Ebong I et al. 2016).
Where:
  HSP90:ATP:FKBP5:PTGES3:nascent protein: = complex of 2 PTGES3, FKBP5, HSP90 dimer:ATP:nascent protein
PMID: 16403413, 21183720, 27462449
Followed by: step 7

(7) FKBP4 replaces FKBP5 within HSP90:ATP:FKBP5:unfolded protein
Equation: HSP90:ATP:FKBP5:PTGES3:nascent protein: + FKBP4(2-459) → HSP90:ATP:FKBP4:PTGES3:nascent protein: + FKBP5
Takes place in: cytosol
Activated by: Steroid hormones
Mass spectrometry analysis showed that FKBP51 (FKBP5) and FKBP52 (FKBP4) form analogous complexes with GR:HSP90:STIP1:HSP70:ATP (Ebong IO et al. 2016). Without hormone, FKBP51 is the major immunophilin in GR:HSP90 complexes, whereas after hormone treatment, FKBP52 rapidly replaces FKBP51 (Davies et al., 2002).
Where:
  HSP90:ATP:FKBP4:PTGES3:nascent protein: = complex of 2 PTGES3, FKBP4(2-459), HSP90 dimer:ATP:nascent protein
  Steroid hormones = any of P4, DHTEST, TEST, CORT, MR ligands
  P4 = progesterone
  DHTEST = 17beta-hydroxy-5alpha-androstan-3-one
  TEST = testosterone
  CORT = cortisol
  MR ligands = any of ALDO, CORT, 11DCORST
  ALDO = aldosterone
  11DCORST = 11-deoxycorticosterone
PMID: 11751894, 27462449
Followed by: step 11, step 10, step 12

(8) FKBP4 binds HSP90:ATP:STIP1:HSP70:nascent protein
Equation: FKBP4(2-459) + HSP90:ATP:STIP1:HSP70:nascent protein → HSP90:ATP:FKBP4:STIP1:HSP70:nascent protein
Takes place in: cytosol
FKBP52 (also known as the large immunophilin FKBP4) is a co-chaperone containing tetratricopeptide repeat (TPR) domain, which binds the C-terminal sequence motif (MEEVD) of HSP90 (Wu B et al. 2004; Davies and Sanchez 2005). The stoichiometry of FKBP in receptor heterocomplexes was determined on the basis of the size of cross-linked complexes, a ratio of one molecule of receptor and two molecules of HSP90 to one molecule of FKBP52 was obtained for human PR , ER and mouse GR (Rexin M et al. 1992; Rehberger P et al. 1992; Segnitz B and Gehring U 1995). Mass spectrometry analysis showed that FKBP51 (FKBP5) and FKBP52 (FKBP4) form analogous complexes with GR:HSP90:STIP1:HSP70:ATP (Ebong IO et al. 2016). Binding of FKBP52 (FKBP4) and other immunophilins may weaken the association of TPR domain containing protein STIP1 with HSP90 complex (Li et al. 2011).
FKBP52 (FKBP4) is a member of the immunophilin (IMM) protein family of intracellular proteins that are able to bind immunosuppressant drugs, from which the term immunophilin derives (Pratt and Toft 1997; Kang et al. 2008). These proteins are also known as peptidyl-prolyl cis/trans isomerases (PPIases) for their ability to convert proline bonds from cis to trans form, a rate-limiting step in protein folding (Harding et al. 1989; Standaert et al. 1990; Galat 2003; Davies and Sanchez 2005). In addition to the PPIase and TPR domains, there are two additional domains - the nucleotide-binding domain (also called FKBD2 in FKBP proteins) where ATP binds and the calmodulin-binding domain, a poorly characterized domain able to interact with calmodulin.
Where:
  HSP90:ATP:FKBP4:STIP1:HSP70:nascent protein = complex of FKBP4(2-459), HSP90:ATP:STIP1:HSP70:nascent protein
PMID: 15381148, 21170051, 1696686, 18635947, 1518826, 15159550, 7892243, 9183567, 1577799, 12871165, 2477715, 27462449
Followed by: step 9

(9) p23 (PTGES3) binds HSP90:ATP:FKBP4:nascent protein
Equation: HSP90:ATP:FKBP4:STIP1:HSP70:nascent protein + 2 PTGES3 → HSP70:ATP + HSP90:ATP:FKBP4:PTGES3:nascent protein: + STIP1
Takes place in: cytosol
Immunophilin p23 (also known as PTGES3) binds selectively to the ATP-bound state of HSP90. p23 stabilizes the closed state of HSP90, which weakens the binding of STIP1(HOP) and promotes its exit from the complex (McLaughlin H et al. 2006; Karagöz GE et al. 2011). When p23 is added to the client-transfer complex in the absence of the immunophilin or with FKBP51 (FKBP5), two copies of p23 are incorporated with concomitant loss of HSP70 and HOP (Ebong I et al. 2016). By contrast no stable complex with two p23 subunits is observed in the presence of FKBP52 (FKBP4); expulsion of HSP70, HOP and p23 occur with a low population of a complex incorporating only one p23 subunit (Ebong I et al. 2016).
PMID: 16403413, 21183720, 27462449
Followed by: step 11, step 10, step 12

(10) NR3C2 ligands bind NR3C2 (in the HSP90 chaperone complex)
Equation: HSP90:ATP:FKBP4:PTGES3:NR3C2 + MR ligands → HSP90:ATP:FKBP4:PTGES3:NR3C2:NR3C2 ligands
Takes place in: cytosol
Steroid hormones receptors (SHRs) are intracellular transcription factors that can be activated by binding specific ligands (i.e., steroid hormones (SH)) to the ligand-binding domain (LBD) (Ray DW et AL. 1999; Pike AC et al. 1999; Bledsoe RK et al. 2002; Li Y et al. 2005; Kumar R and McEwan IJ 2012; Kumar R et al. 2011; Williams SP & Sigler PB 1998; Tanenbaum DM et al. 1998; Lusher SJ et al. 2012). LBD (E-region) resides in the C-terminal half of the receptor and in addition to ligand binding function contains a transcriptional activation function (AF2), sequences for dimerization, heat shock protein association, intermolecular silencing and intramolecular repression (Kumar R and McEwan IJ 2012). The binding of hormone acts as an allosteric switch to regulate SHR-DNA and SHR-protein interactions, including interdomain interactions and/or dimerization (Kumar R and McEwan IJ 2012).
SHs are synthesized from cholesterol in the adrenal cortex (glucocorticoids, mineralocorticoids, and adrenal androgens), the testes (testicular androgens, estrogen), and the ovary and placenta (estrogen and progestogen or progestins) (Payne AH & Hales DB 2004; Hu J et al. 2010;). SHs reach their target cells via the blood, where they are bound to specific carrier proteins (Grishkovskaya I et al. 2000; Hammond GL 2016). SHs detach from the carrier proteins and because of their lipophilic nature readily diffuse through the plasma membrane of cells (Oren I et al. 2004). Within the target cells SHs bind to steroid hormone receptors (SHRs) which are present in a heterocomplex with heat shock protein HSP90 and co-chaperones (e.g., immunophilins p23) (Echeverria PC & Picard D 2010). The ATP-bound form of HSP90 and chaperone-mediated conformational changes are required to keep SHRs in a ligand binding-competent state (McLaughlin SH et al. 2002; Pratt WB et al. 2008; Krukenberg KA et al. 2011).
Where:
  HSP90:ATP:FKBP4:PTGES3:NR3C2 = complex of NR3C2, 2 PTGES3, HSP90 dimer, FKBP4(2-459), ATP
  HSP90:ATP:FKBP4:PTGES3:NR3C2:NR3C2 ligands = complex of 2 PTGES3, HSP90 dimer, NR3C2:NR3C2 ligands, FKBP4(2-459), ATP
  NR3C2:NR3C2 ligands = complex of NR3C2, MR ligands
PMID: 22535964, 10551779, 12151000, 27113851, 20515451, 18515355, 15583024, 20006655, 21414251, 22433123, 10675319, 16061183, 9620806, 9600906, 16756493, 22312471, 15298886, 10469641, 11812147
Followed by: step 14

(11) P4 bind PGR (in the HSP90 chaperone complex)
Equation: HSP90:ATP:FKBP4:PTGES3:PGR + P4 → HSP90:ATP:FKBP4:PTGES3:PGR:P4
Takes place in: cytosol
Steroid hormones receptors (SHRs) are intracellular transcription factors that can be activated by binding specific ligands (i.e., steroid hormones (SH)) to the ligand-binding domain (LBD) (Ray DW et AL. 1999; Pike AC et al. 1999; Bledsoe RK et al. 2002; Li Y et al. 2005; Kumar R and McEwan IJ 2012; Kumar R et al. 2011; Williams SP & Sigler PB 1998; Tanenbaum DM et al. 1998; Lusher SJ et al. 2012). LBD (E-region) resides in the C-terminal half of the receptor and in addition to ligand binding function contains a transcriptional activation function (AF2), sequences for dimerization, heat shock protein association, intermolecular silencing and intramolecular repression (Kumar R and McEwan IJ 2012). The binding of hormone acts as an allosteric switch to regulate SHR-DNA and SHR-protein interactions, including interdomain interactions and/or dimerization (Kumar R and McEwan IJ 2012).
SHs are synthesized from cholesterol in the adrenal cortex (glucocorticoids, mineralocorticoids, and adrenal androgens), the testes (testicular androgens, estrogen), and the ovary and placenta (estrogen and progestogen or progestins) (Payne AH & Hales DB 2004; Hu J et al. 2010;). SHs reach their target cells via the blood, where they are bound to specific carrier proteins (Grishkovskaya I et al. 2000; Hammond GL 2016). SHs detach from the carrier proteins and because of their lipophilic nature readily diffuse through the plasma membrane of cells (Oren I et al. 2004). Within the target cells SHs bind to steroid hormone receptors (SHRs) which are present in a heterocomplex with heat shock protein HSP90 and co-chaperones (e.g., immunophilins p23) (Echeverria PC & Picard D 2010). The ATP-bound form of HSP90 and chaperone-mediated conformational changes are required to keep SHRs in a ligand binding-competent state (McLaughlin SH et al. 2002; Pratt WB et al. 2008; Krukenberg KA et al. 2011).
Where:
  HSP90:ATP:FKBP4:PTGES3:PGR = complex of PGR-1, 2 PTGES3, HSP90 dimer, FKBP4(2-459), ATP
  HSP90:ATP:FKBP4:PTGES3:PGR:P4 = complex of 2 PTGES3, HSP90 dimer, PGR:P4, FKBP4(2-459), ATP
  PGR:P4 = complex of PGR-1, P4
PMID: 22535964, 10551779, 12151000, 27113851, 20515451, 18515355, 15583024, 20006655, 21414251, 22433123, 10675319, 16061183, 9620806, 9600906, 16756493, 22312471, 15298886, 10469641, 11812147
Followed by: step 14

(12) NR3C1 ligands bind NR3C1 (in the HSP90 chaperone complex)
Equation: HSP90:ATP:FKBP4:PTGES3:NR3C1 [cytosol] + NR3C1 ligands [nucleoplasm] → HSP90:ATP:FKBP4:PTGES3:NR3C1:NR3C1 ligands [cytosol]
Activated by: HSP90:ATP:FKBP4:PTGES3:NR3C1:NR3C1 agonists [cytosol]
Steroid hormones receptors (SHRs) are intracellular transcription factors that can be activated by binding specific ligands (i.e., steroid hormones (SH)) to the ligand-binding domain (LBD) (Ray DW et AL. 1999; Pike AC et al. 1999; Bledsoe RK et al. 2002; Li Y et al. 2005; Kumar R and McEwan IJ 2012; Kumar R et al. 2011; Williams SP & Sigler PB 1998; Tanenbaum DM et al. 1998; Lusher SJ et al. 2012). LBD (E-region) resides in the C-terminal half of the receptor and in addition to ligand binding function contains a transcriptional activation function (AF2), sequences for dimerization, heat shock protein association, intermolecular silencing and intramolecular repression (Kumar R and McEwan IJ 2012). The binding of hormone acts as an allosteric switch to regulate SHR-DNA and SHR-protein interactions, including interdomain interactions and/or dimerization (Kumar R and McEwan IJ 2012).
SHs are synthesized from cholesterol in the adrenal cortex (glucocorticoids, mineralocorticoids, and adrenal androgens), the testes (testicular androgens, estrogen), and the ovary and placenta (estrogen and progestogen or progestins) (Payne AH & Hales DB 2004; Hu J et al. 2010;). SHs reach their target cells via the blood, where they are bound to specific carrier proteins (Grishkovskaya I et al. 2000; Hammond GL 2016). SHs detach from the carrier proteins and because of their lipophilic nature readily diffuse through the plasma membrane of cells (Oren I et al. 2004). Within the target cells SHs bind to steroid hormone receptors (SHRs) which are present in a heterocomplex with heat shock protein HSP90 and co-chaperones (e.g., immunophilins p23) (Echeverria PC & Picard D 2010). The ATP-bound form of HSP90 and chaperone-mediated conformational changes are required to keep SHRs in a ligand binding-competent state (McLaughlin SH et al. 2002; Pratt WB et al. 2008; Krukenberg KA et al. 2011).
Where:
  HSP90:ATP:FKBP4:PTGES3:NR3C1 = complex of 2 PTGES3, HSP90 dimer, FKBP4(2-459), NR3C1, ATP
  NR3C1 ligands = any of CORT, CORST
  CORST = corticosterone
  HSP90:ATP:FKBP4:PTGES3:NR3C1:NR3C1 ligands = complex of 2 PTGES3, HSP90 dimer, FKBP4(2-459), NR3C1:NR3C1 ligands, ATP
  NR3C1:NR3C1 ligands = complex of NR3C1 ligands, NR3C1
  HSP90:ATP:FKBP4:PTGES3:NR3C1:NR3C1 agonists = complex of 2 PTGES3, HSP90 dimer, FKBP4(2-459), ATP, NR3C1:NR3C1 agonists
  NR3C1:NR3C1 agonists = complex of NR3C1 agonists, NR3C1
  NR3C1 agonists = any of budesonide, RPR-251526, cortisol, DEXA, DFBA, CCI-18781, prednisone, Kenalog®, Zilretta®, desoximetasone, diflorasone diacetate, flunisolide, fluocinolone acetonide, fluocinonide, fluorometholone, methylprednisolone, mometasone, beclometasone, betamethasone, PREDL, clobetasol propionate, deflazacort, rimexolone
  budesonide = budesonide [Guide to Pharmacology:7434]
  RPR-251526 = ciclesonide [Guide to Pharmacology:7469]
  cortisol = cortisol [Guide to Pharmacology:2868]
  DEXA = dexamethasone [Guide to Pharmacology:2768]
  DFBA = difluprednate [Guide to Pharmacology:7474]
  CCI-18781 = fluticasone propionate [Guide to Pharmacology:7080]
  prednisone = prednisone [Guide to Pharmacology:7096]
  Kenalog® = triamcinolone [Guide to Pharmacology:2870]
  Zilretta® = triamcinolone acetonide [Guide to Pharmacology:2867]
  desoximetasone = desoximetasone [Guide to Pharmacology:7067]
  diflorasone diacetate = diflorasone diacetate [Guide to Pharmacology:7068]
  flunisolide = flunisolide [Guide to Pharmacology:7076]
  fluocinolone acetonide = fluocinolone acetonide [Guide to Pharmacology:7077]
  fluocinonide = fluocinonide [Guide to Pharmacology:7078]
  fluorometholone = fluorometholone [Guide to Pharmacology:7079]
  methylprednisolone = methylprednisolone [Guide to Pharmacology:7088]
  mometasone = mometasone [Guide to Pharmacology:9029]
  beclometasone = beclometasone [Guide to Pharmacology:7059]
  betamethasone = betamethasone [Guide to Pharmacology:7061]
  PREDL = prednisolone [Guide to Pharmacology:2866]
  clobetasol propionate = clobetasol propionate [Guide to Pharmacology:7062]
  deflazacort = deflazacort [Guide to Pharmacology:9477]
  rimexolone = rimexolone [Guide to Pharmacology:7099]
PMID: 22535964, 10551779, 12151000, 27113851, 20515451, 18515355, 15583024, 20006655, 21414251, 22433123, 10675319, 16061183, 9620806, 9600906, 16756493, 22312471, 15298886, 10469641, 11812147
Followed by: step 14

(13) Androgens binds AR (in the HSP90 chaperone complex)
Equation: HSP90:ATP:FKBP4:PTGES3:AR + Androgens → HSP90:ATP:FKBP4:PTGES3:AR:Androgens
Takes place in: cytosol
Steroid hormones receptors (SHRs) are intracellular transcription factors that can be activated by binding specific ligands (steroid hormones (SH)) to the ligand-binding domain (LBD) (Ray DW et AL. 1999; Pike AC et al. 1999; Bledsoe RK et al. 2002; Li Y et al. 2005; Kumar R and McEwan IJ 2012; Kumar R et al. 2011; Williams SP & Sigler PB 1998; Tanenbaum DM et al. 1998; Lusher SJ et al. 2012). LBD (E-region) resides in the C-terminal half of the receptor and in addition to ligand binding function contains a transcriptional activation function (AF2), sequences for dimerization, heat shock protein association, intermolecular silencing and intramolecular repression (Kumar R and McEwan IJ 2012). The binding of hormone acts as an allosteric switch to regulate SHR-DNA and SHR-protein interactions, including interdomain interactions and/or dimerization (Kumar R and McEwan IJ 2012).
SHs are synthesized from cholesterol in the adrenal cortex (glucocorticoids, mineralocorticoids, and adrenal androgens), the testes (testicular androgens, estrogen), and the ovary and placenta (estrogen and progestogen or progestins) (Payne AH & Hales DB 2004; Hu J et al. 2010;). SHs reach their target cells via the blood, where they are bound to specific carrier proteins (Grishkovskaya I et al. 2000; Hammond GL 2016). SHs detach from the carrier proteins and because of their lipophilic nature readily diffuse through the plasma membrane of cells (Oren I et al. 2004). Within the target cells SHs bind to steroid hormone receptors (SHRs) which are present in a heterocomplex with heat shock protein HSP90 and co-chaperones (e.g., immunophilins p23) (Echeverria PC & Picard D 2010). The ATP-bound form of HSP90 and chaperone-mediated conformational changes are required to keep SHRs in a ligand binding-competent state (McLaughlin SH et al. 2002; Pratt WB et al. 2008; Krukenberg KA et al. 2011). Here, the androgens testosterone (TEST), dihydrotestosterone (DHTEST), androst-4-en-3,17-dione (ANDST) and 6-dehydrotestosterone bind the androgen receptor (AR), within the HSP90 chaperone complex.
Where:
  HSP90:ATP:FKBP4:PTGES3:AR = complex of 2 PTGES3, HSP90 dimer, FKBP4(2-459), ATP, AR
  Androgens = any of DHTEST, TEST, 6-Dehydrotestosterone, ANDST
  ANDST = androst-4-ene-3,17-dione
  HSP90:ATP:FKBP4:PTGES3:AR:Androgens = complex of AR:Androgens, Androgens, 2 PTGES3, HSP90 dimer, FKBP4(2-459), ATP
  AR:Androgens = complex of Androgens, AR
PMID: 22535964, 10551779, 12151000, 27113851, 20515451, 18515355, 15583024, 20006655, 21414251, 22433123, 10675319, 16061183, 9620806, 9600906, 16756493, 22312471, 15298886, 10469641, 11812147
Follows, from another pathway: DHA isomerizes to 4-Androstene3,17-dione; CYP17A1 cleaves 17aHPROG to ANDST; HSD17B3-like proteins reducde ANDST to TEST; SRD5A1 dehydrogenates TEST to DHTEST; SRD5A2 dehydrogenates TEST to DHTEST; SRD5A3 dehydrogenates TEST to DHTEST
Followed by: step 14

(14) HSP90:ATP:p23:FKBP52:SHR:SH translocates to the nucleus
Equation: HSP90:ATP:FKBP4:PTGES3:AR:Androgens [cytosol] + HSP90:ATP:FKBP4:PTGES3:NR3C1:NR3C1 ligands [cytosol] + HSP90:ATP:FKBP4:PTGES3:NR3C2:NR3C2 ligands [cytosol] + HSP90:ATP:FKBP4:PTGES3:PGR:P4 [cytosol] → HSP90:ATP:PTGES3:FKBP52:NR3C1:NR3C1 ligands [nucleoplasm] + HSP90:ATP:PTGES3:FKBP52:PGR:P4 [nucleoplasm] + HSP90:ATP:PTGES3:FKBP52:AR:Androgens [nucleoplasm] + HSP90:ATP:PTGES3:FKBP52:NR3C2:NR3C2 ligands [nucleoplasm]
Activated by: Dynein:Dynactin:microtubule [cytosol]
Steroid hormone receptors (SHRs) are shuttling proteins, which continuously undergo nuclear import and export. Although the various SHRs have different resting localizations in cells, rapid and almost complete nuclear translocation following ligand addition is a common behavior observed for almost all SHRs (except the already nuclear estrogen receptors). The Reactome event shows microtubule-associated nuclear translocation through the recruitment of the large immunophilin FKBP52 (FKBP4) to the SHR:HSP90 complex (Galigniana et al. 2002; Wochnik et al. 2005; Davies and Sanchez 2005; Galigniana MD et al. 2010). FKBP52 links glucocorticoid receptor (GR):HSP90 and mineralocorticoid receptor (MR):HSP90 complexes to dynein/dynactin motors favoring transport of the cytoplasmic SHR to the nucleus (Wochnik et al. 2005; Gallo L et al. 2007). Moreover, the cytoplasmic-nuclear movement of GR was blocked in fibroblasts co-expressing dynamitin, which dissociates dynein from its cargoes (Harrell et al. 2004). FKBP52 directly binds to the motor protein dynein through the peptidyl-prolyl isomerase (PPIase) domain (Wochnik et al. 2005). Interestingly, the PPIase domain of another immunophilin FKBP51 (FKBP5) is unable to interact with dynein. Without hormone, FKBP51 is the major immunophilin in GR:HSP90 complexes, whereas after hormone treatment, FKBP52 rapidly replaces FKBP51 such that these complexes are now able to translocate to the nucleus with an accelerated rate (Davies et al. 2002). In addition, replacement of FKPB52 by FKBP51 favored the cytoplasmic localization of MR (Galigniana MD et al. 2010). On the other hand, GR was apparently able to translocate to the nucleus with the same rate even if the microtubule network was completely disrupted suggesting that he subcellular localization of SHRs can be controlled by several coexisting mechanisms (Czar et al. 1995). Indeed, in yeast and mammalian cells liganded and unliganded SHRs can bind several importins to be translocated into the nucleus (Freedman & Yamamoto 2004; Picard & Yamamoto 1987). In addition, importin beta and the integral nuclear pore glycoprotein NUP62 interact with HSP90, HSP70, p23, and the TPR domain proteins FKBP52 and PP5. NUP62 and GR are able to interact in a more efficient manner when chaperoned by the HSP90-based heterocomplex (Echeverria et al. 2009). GR cross-linked to the HSP90 heterocomplex is able to translocate to the nucleus in digitonin-permeabilized cells treated with steroid, suggesting that GR could pass through the pore in its untransformed state (Echeverria et al. 2009).
Where:
  HSP90:ATP:PTGES3:FKBP52:NR3C1:NR3C1 ligands = complex of NR3C1:NR3C1 ligands, FKBP4(2-459), ATP, HSP90:HSP90, 2 PTGES3
  HSP90:HSP90 = any of HSP90, HSP90 homodimer
  HSP90:ATP:PTGES3:FKBP52:PGR:P4 = complex of FKBP4(2-459), ATP, HSP90:HSP90, 2 PTGES3, PGR:P4
  HSP90:ATP:PTGES3:FKBP52:AR:Androgens = complex of FKBP4(2-459), AR:androgens, ATP, HSP90:HSP90, 2 PTGES3
  AR:androgens = complex of AR, Androgen
  Androgen = any of DHTEST, TEST, androst-4-en-3,17-dione, 6-Dehydrotestosterone
  androst-4-en-3,17-dione = androst-4-ene-3,17-dione
  HSP90:ATP:PTGES3:FKBP52:NR3C2:NR3C2 ligands = complex of FKBP4(2-459), NR3C2:NR3C2 ligand (ALDO, CORT, 11DCORST), ATP, HSP90:HSP90, 2 PTGES3
  NR3C2:NR3C2 ligand (ALDO, CORT, 11DCORST) = complex of NR3C2, MR ligand
  MR ligand = any of ALDO, CORT, 11DCORST
  Dynein:Dynactin:microtubule = complex of Dynactin, Microtubule, Dynein complex
  Dynactin = complex of Dynactin rod, Dynactin arm
  Dynactin rod = complex of CAPZ, Arp1 octameric polymer, Arp11:p62:p25:p27
  CAPZ = any of CAPZA1:CAPZB, CAPZA2:CAPZB, CAPZA3:CAPZB
  CAPZA1:CAPZB = complex of CAPZA1, CAPZB
  CAPZA2:CAPZB = complex of CAPZB, CAPZA2
  CAPZA3:CAPZB = complex of CAPZA3, CAPZB
  Arp1 octameric polymer = complex of 8 ACTR1A
  Arp11:p62:p25:p27 = complex of ACTR10, Pointed end complex
  Pointed end complex = complex of DCTN4, DCTN5, DCTN6
  Dynactin arm = complex of DCTN1 dimer, Dynactin shoulder
  DCTN1 dimer = complex of 2 DCTN1
  Dynactin shoulder = complex of Dynamitin tetramer, DCTN3 dimer
  Dynamitin tetramer = complex of 4 DCTN2
  DCTN3 dimer = complex of 2 DCTN3
  Microtubule = complex of 13 Microtubule protofilament
  Dynein complex = complex of 2 DLCs, 2 DLIs, DHC dimer, 2 DICs
  DLCs = any of DYNLL1, DYNLL2
  DLIs = any of DYNC1LI2, DYNC1LI1
  DHC dimer = complex of 2 DYNC1H1
  DICs = any of DYNC1I1, DYNC1I2
PMID: 20038533, 15381148, 11751894, 18001136, 12427021, 15485845, 15004228, 3123217, 8584032, 15591061, 19581287
Followed by: step 15

(15) ATP hydrolysis by HSP90
Equation: HSP90 complexes + H2O → ADP + FKBP4(2-459) + Pi + SHR:SH + HSP90:HSP90 + 2 PTGES3
Takes place in: nucleoplasm
Catalysed by: HSP90 complexes, ATP hydrolysis activity (EC 3.6.1.3)
Activated by: Steroid hormones [cytosol]
The chaperoning function of HSP90 is coupled to its ATPase activity. Our current understanding of the ATPase mechanism of Hsp90 is based largely on structural and functional studied for the Saccharomyces cerevisiae Hsp90 complexes (Meyer P et al. 2003, 2004; Ali MM et al. 2006; Prodromou C et al. 2000; Prodromou C 2012). The ATPase cycle of human HSP90 is less well understood, however several studies suggest that the underlying enzymatic mechanisms and a set of conformational changes that accompany the ATPase cycle are highly similar in both species (Richter K et al. 2008; Vaughan CK et al. 2009). Once ATP is bound it helps to stabilize the closed ATP lid state, in which the gamma-phosphate of ATP provides a hydrogen bonding that promotes a stable association of the ATP lid with N-terminal domain (NTD) (Ali MM et al. 2006; Prodromou C et al. 2000; Chadli A et al. 2000). The association of ATP with NTD then stimulates structural changes in NTD and in the middle domain that are likely to involve movements of the ATP lid segment within each N-terminal domain that locates over the bound ATP. The movement of the lids exposes surface residues that are subsequently involved in transient dimerization of the N-terminal domains of HSP90 (Ali MM et al. 2006; Prodromou C et al. 2000; Chadli A et al. 2000). Furthermore, the intrachain associations of NTD with the middle domain leads to the active conformation of the catalytic loop of HSP90, which commits the ATP for hydrolysis (Meyer P et al. 2003). The subsequent conformational changes upon ATP binding are regulated by co-chaperone activities. For example, arrangement of the STIP1 domains in the complex seems to prevent the NTDs dimerization of HSP90 monomers and total closure of the HSP90 dimer that is required for an efficient HSP90-mediated ATP hydrolysis (Southworth DR & Agard DA 2011; Alvira S et al. 2014). In addition, client protein binding to HSP90 was found to increase ATPase activity of HSP90 up to 200-fold (McLaughlin SH et al. 2002).
After hydrolysis of ATP the ligand-bound steroid hormone receptor (SHR) is released from HSP90 complex. The Reactome module describes ATPase activity of HSP90 in the nucleus, however it is not entirely clear whether cytosolic hormone-bound SHR translocates through the nuclear pores before or after ATP-dependent dissociation from the HSP90 complex.
Where:
  HSP90 complexes = any of HSP90:ATP:PTGES3:FKBP52:NR3C1:NR3C1 ligands, HSP90:ATP:PTGES3:FKBP52:AR:Androgens, HSP90:ATP:PTGES3:FKBP52:NR3C2:NR3C2 ligands, HSP90:ATP:PTGES3:FKBP52:PGR:P4
  SHR:SH = any of NR3C2:NR3C2 ligand (ALDO, CORT, 11DCORST), AR:androgens, PGR:P4, NR3C1:NR3C1 ligands
PMID: 16625188, 10944121, 11050175, 21840346, 18400751, 12667448, 19032597, 15039704, 11812147, 21700222, 22318716, 25407331

(16) NR3C1 binds NR3C1 agonists
Equation: HSP90:ATP:FKBP4:PTGES3:NR3C1 + NR3C1 agonists → HSP90:ATP:FKBP4:PTGES3:NR3C1:NR3C1 agonists
Takes place in: cytosol
Corticosteroids bind to the glucocorticoid receptor NR3C1 (Rupprecht et al. 1993, Lind et al. 2000), inhibiting pro-inflammatory NF-Kappa B and other inflammatory transcription factors, and promoting anti-inflammatory genes like interleukin-10. The short term effects of corticosteroids are decreased vasodilation and permeability of capillaries, as well as decreased leukocyte migration to sites of inflammation. From the Randomized Evaluation of COVID-19 Therapy (RECOVERY) trial in June 2020, dexamethasone was recommended for use in COVID-19 patients with severe respiratory symptoms. In the trial, dexamethasone reduced deaths by approximately one third in patients requiring ventilation and by one fifth in those requiring oxygen.
PMID: 8282004, 10747884

(17) PGR binds PGR agonists
Equation: HSP90:ATP:FKBP4:PTGES3:PGR + PGR agonists → PGR:PGR agonists
Takes place in: cytosol
The actions of progesterone, a critical regulator of normal female reproductive function in the uterus, the ovary, the mammary gland and the brain, are mediated via the progesterone receptor (PGR). PGR agonists (Schindler et al. 2003, Kuhl 2005) are primarily used for birth control and as a part of menopausal hormone therapy and for the treatment of gynecological disorders. PGR agonists include the retroprogesterone dydrogestrone (Rižner et al. 2011), the 17alpha-hydroxyprogesterone derivative medroxyprogesterone (Zhi et al. 1998), and the 19-nortestosterone derivatives norethisterone (Edwards et al. 1998) and levonorgestrel (Bergink et al. 1983).
Where:
  PGR agonists = any of dydrogesterone, l-norgestrel, Noriday®, MPA
  dydrogesterone = dydrogesterone [Guide to Pharmacology:2878]
  l-norgestrel = levonorgestrel [Guide to Pharmacology:2881]
  Noriday® = norethisterone [Guide to Pharmacology:2880]
  MPA = medroxyprogesterone [Guide to Pharmacology:2879]
  PGR:PGR agonists = complex of HSP90:ATP:FKBP4:PTGES3:PGR, PGR agonists
PMID: 9464360, 16112947, 14670641, 6645495, 9667968, 21376746, 9464361

Pathway: HSP90 chaperone cycle for SHRs
Reactome R-HSA-3371497; GO: cellular response to steroid hormone stimulus (GO:0071383)